Drug: Heparin calcium (JP18)
KEGG drug D04427
Also called: Nadroparin calcium (INN); Calciparin; Calciparine (TN)

Efficacy
* Anticoagulant, Antithrombin III activator, Platelet aggregation inhibitor

Targets
* SERPINC1 (AT3)

Pathways of the targets
* Complement and coagulation cascades (hsa04610)

Class
* Blood modifier agent
* DG01950  Antithrombotic agent
* DG01709  Heparin anticoagulant

Classification
* Anatomical Therapeutic Chemical (ATC) classification > B BLOOD AND BLOOD FORMING ORGANS > B01 ANTITHROMBOTIC AGENTS > B01A ANTITHROMBOTIC AGENTS > B01AB Heparin group > B01AB01 Heparin
* Anatomical Therapeutic Chemical (ATC) classification > B BLOOD AND BLOOD FORMING ORGANS > B01 ANTITHROMBOTIC AGENTS > B01A ANTITHROMBOTIC AGENTS > B01AB Heparin group > B01AB06 Nadroparin
* Anatomical Therapeutic Chemical (ATC) classification > C CARDIOVASCULAR SYSTEM > C05 VASOPROTECTIVES > C05B ANTIVARICOSE THERAPY > C05BA Heparins or heparinoids for topical use > C05BA03 Heparin
* Anatomical Therapeutic Chemical (ATC) classification > S SENSORY ORGANS > S01 OPHTHALMOLOGICALS > S01X OTHER OPHTHALMOLOGICALS > S01XA Other ophthalmologicals > S01XA14 Heparin
* Therapeutic category of drugs in Japan > 3  Agents affecting metabolism > 33  Blood and body fluid agents > 333  Anticoagulants > 3334  Heparins
* Drug groups > Blood modifier agent > DG01950  Antithrombotic agent > DG01709  Heparin anticoagulant > DG00150  Heparin
* Target-based classification of drugs > Peptidases and inhibitors > Peptidase inhibitors > Serpin family > SERPINC1 (AT3)
* Drugs listed in the Japanese Pharmacopoeia > Chemicals

Comment
* Low molecular weight heparin (LMWH)
* Calcium salt of depolymerized heparin
* Therapeutic category: 3334
* ATC code: B01AB01 B01AB06 C05BA03 S01XA14
* Chemical structure group: DG00150
* Product (DG00150): D02112<JP/US> D04427<JP> D03674<JP/US> D04977<JP> D03353<JP/US>

Cross-references
* CAS: 37270-89-6
* PubChem: 17398103
